A compound

Properties:
Formula: C42H47O23
Exact mass: 919.2508
Mol weight: 919.81

Reactions:
Delphinidin 3-O-rutinoside <=> this compound (R07904)
this compound <=> Petunidin-3-(p-coumaroyl)-rutinoside-5-glucoside (R07905, EC 2.1.1.-)
this compound <=> Malvidin-3-(p-coumaroyl)-rutinoside-5-glucoside (R07907, EC 2.1.1.-)

Pathways:
Anthocyanin biosynthesis (map00942)

Classification:
Lipids > PK  Polyketides > PK12 Flavonoids > PK1201 Anthocyanidins
Phytochemical compounds > Flavonoids > Flavonoids > Anthocyanidins and anthocyanins
Glycosides > O-glycosides > Anthocyanin glycosides > Glycosylated delphinidin

This compound is Delphinidin-3-(p-coumaroyl)-rutinoside-5-glucoside.
KEGG compound C16294

Cross-references:
PubChem: 47205602
LIPIDMAPS: LMPK12010304
NIKKAJI: J2.041.098A
